# Phenytoin Drug Metabolism Action Pathway (PW144381)

Organism: Homo sapiens
Category: Drug Action

## Compounds and other labels in the diagram
Phenytoin